MNXR160657: Pheophorbide a oxygenase

Reaction: Red chlorophyll catabolite + 2 an oxidized ferredoxin [iron-sulfur] cluster = 2 a reduced ferredoxin [iron-sulfur] cluster + O2 + Pheophorbide a
Not balanced or not checked.

The same reaction in each source database:
- BiGG PHEOX_1 (Pheophorbide a oxygenase): 2 Oxidized ferredoxin + Red chlorophyll catabolite = 2 H+ + O2 O2 + 2 Reduced ferredoxin + Pheophorbide a
